RHEA:53972: (8S,9R)-epoxy-(5Z,11Z,14Z)-eicosatrienoate + H2O = (8S,9S)-dihydroxy-(5Z,11Z,14Z)-eicosatrienoate

Left side:
- (8S,9R)-epoxy-(5Z,11Z,14Z)-eicosatrienoate [(8S,9R)-EET(1−)]: CHEBI:131974; formula C20H31O3, charge -1; SMILES CCCCC/C=C\C/C=C\C[C@H]1O[C@H]1C/C=C\CCCC(=O)[O-]
- H2O [water]: CHEBI:15377; formula H2O, charge 0; SMILES O
Right side:
- (8S,9S)-dihydroxy-(5Z,11Z,14Z)-eicosatrienoate [(5Z,8S,9S,11Z,14Z)-8,9-dihydroxyicosatrienoate]: CHEBI:138002; formula C20H33O4, charge -1; SMILES CCCCC/C=C\C/C=C\C[C@H](O)[C@@H](O)C/C=C\CCCC(=O)[O-]
Reaction SMILES (left to right): CCCCC/C=C\C/C=C\C[C@H]1O[C@H]1C/C=C\CCCC(=O)[O-].[H]O[H]>>CCCCC/C=C\C/C=C\C[C@H](O)[C@@H](O)C/C=C\CCCC(=O)[O-]
Status: approved, chemically balanced.
Gene Ontology function: GO:0004301 epoxide hydrolase activity
Specific form of: 8,9-epoxy-(5Z,11Z,14Z)-eicosatrienoate + H2O = 8,9-dihydroxy-(5Z,11Z,14Z)-eicosatrienoate (RHEA:44048)

Enzymes curated in Swiss-Prot (3 proteins, 3 organisms):
- Mus musculus (Mouse): Ephx2, Bifunctional epoxide hydrolase 2 (P34914; physiological direction left-to-right; experimental; PMID:7840649)
- Homo sapiens (Human): EPHX2, Bifunctional epoxide hydrolase 2 (P34913; physiological direction left-to-right; by similarity)
- Rattus norvegicus (Rat): Ephx2, Bifunctional epoxide hydrolase 2 (P80299; physiological direction left-to-right; by similarity)

Literature: PMID:7840649
